A drug

[Properties]
  Formula: C908H1406N246O252S7
  Exact mass: 20012.2812
  Mol weight: 20024.85
  Type: Peptide
  Sequence: MSYNLLGFLQ RSSNFQCQKL LWQLNGRLEY CLKDRMNFDI PEEIKQLQQF QKEDAALTIY EMLQNIFAIF RQDSSSTGWN ETIVENLLAN VYHQINHLKT VLEEKLEKED FTRGKLMSSL HLKRYYGRIL HYLKAKEYSH CAWTIVRVEI LRNFYFINRL TGYLRN (Disulfide bridge: 31-141)

[Efficacy]
  Antineoplastic, Biological response modifier

[Diseases]
  Multiple sclerosis

[Targets]
  IFNAR1
  IFNAR2

[Pathways of the targets]
  Cytokine-cytokine receptor interaction (hsa04060)
  Toll-like receptor signaling pathway (hsa04620)
  JAK-STAT signaling pathway (hsa04630)
  Natural killer cell mediated cytotoxicity (hsa04650)

[Class]
  Immunological agent
  DG01752  Interferone

The drug described above: Interferon beta-1a (USAN)
KEGG drug D04554
Also called: Interferon beta-1a (genetical recombination) (JAN); Avonex (TN); Rebif (TN)

[Classification]
  Anatomical Therapeutic Chemical (ATC) classification > L ANTINEOPLASTIC AND IMMUNOMODULATING AGENTS > L03 IMMUNOSTIMULANTS > L03A IMMUNOSTIMULANTS > L03AB Interferons > L03AB07 Interferon beta-1a
  USP drug classification > Central Nervous System Agents > Multiple Sclerosis Agents > Interferon Beta-1a
  Therapeutic category of drugs in Japan > 6  Agents against pathologic organisms and parasites > 63  Biological preparations > 639  Miscellaneous > 6399  Others
  Drug groups > Immunological agent > DG01752  Interferone > DG01751  Interferon beta
  Drug classes > Immunological agent > DG01752  Interferone
  Target-based classification of drugs > Signaling molecules and receptors > Cytokine receptors > Interferon receptors > IFNAR1
  Target-based classification of drugs > Signaling molecules and receptors > Cytokine receptors > Interferon receptors > IFNAR2
  New drug approvals in Europe [br08329.html] > European public assessment reports (EPAR) authorised medicine
  New drug approvals in Japan [br08318.html] > Drugs with new active ingredients

[Comment]
  Therapeutic category: 6399
  ATC code: L03AB07
  Chemical structure group: DG01751
  Product (DG01751): D00746<JP/US> D04554<JP/US>

[Cross-references]
  CAS: 145258-61-3
  PubChem: 47206399
